# mambalgin-1
Type: peptide

Targets:
ASIC1 [ASIC1] (channel blocker; pIC50 7.0; human; ASIC1b; PMID 23624383)
ASIC1 [ASIC1] (channel blocker; pIC50 7.3; human; ASIC1a; PMID 23034652)